Cocaine metabolism
Organism: Homo sapiens. WikiPathways WP2826.
Classified as: classic metabolic pathway; cocaine drug pathway

Cocaine is rapidly metabolized to major metabolites, benzoylecgonine and ecgonine methyl ester and minor metabolites, norcocaine, p-hydroxycocaine, m-hydroxycocaine, p-hydroxybenzoylecgonine (pOHBE),and rn-hydroxybenzoylecgonine. (http://jat.oxfordjournals.org/content/30/8/501.long)

Steps of the pathway:
- Cocaine modifies Crack cocaine (PMID 16778732)
- Cocaine => Ecgonine methyl ester (catalysed by (Pseudo-ChE (BCHE), hCE2 (CES2)); PMID 17132243)
- Cocaine => Cocaine-N-oxide (catalysed by FMO; PMID 16778732)
- Cocaine + Ethanol => Cocaethylene (catalysed by hCE1 (CES1); transesterification; PMID 16778732)
- Cocaine => Norcocaine (catalysed by CYP3A4; PMID 16778732)
- Cocaine => p-hydroxycocaine (PMID 8287036, 17132243)
- Cocaine => m-hydroxycocaine (PMID 17132243)
- Cocaine => Benzoylecgonine (catalysed by hCE1 (CES1); PMID 17132243)
- Crack cocaine => Methylecgonidine (PMID 16778732)
- Methylecgonidine => Nor-ecgonidine (PMID 16778732)
- Methylecgonidine => Ecgonidine (PMID 16778732)
- Methylecgonidine => Ethyl ecgonidine (PMID 16778732)
- Cocaine-N-oxide => Norcocaine (catalysed by CYP-450; PMID 16778732, 6835204)
- Norcocaine => Benzoylnorecgonine (catalysed by hCE1 (CES1); PMID 16778732)
- Norcocaine + Ethanol => Norcocaethylene (catalysed by hCE1 (CES1); transesterification; PMID 16778732)
- Norcocaethylene => Benzoylnorecgonine (catalysed by hCE1 (CES1); PMID 16778732)
- Cocaethylene => Ecgonine ethyl ester (catalysed by hCE2 (CES2); PMID 16778732)
- Cocaethylene => Benzoylecgonine (catalysed by hCE1 (CES1); PMID 16778732)
- Benzoylecgonine => m-Hydroxybenzoylecgonine (PMID 17132243)
- Benzoylecgonine => P-Hydroxybenzoylecgonine (PMID 17132243)
- Benzoylecgonine => Benzoylnorecgonine (PMID 16778732)
- p-hydroxycocaine => P-Hydroxybenzoylecgonine (PMID 17132243)
- m-hydroxycocaine => m-Hydroxybenzoylecgonine (PMID 17132243)

Gene products (4): CYP3A4, BCHE, CES2, CES1

Small molecules: Crack cocaine, Cocaine-N-oxide, Norcocaine, Cocaine, m-Hydroxybenzoylecgonine, Ecgonine methyl ester, Methylecgonidine, Ecgonidine, m-hydroxycocaine, Benzoylecgonine, Ethyl ecgonidine, P-Hydroxybenzoylecgonine, Cocaethylene, Benzoylnorecgonine, Ethanol, Norcocaethylene, Nor-ecgonidine, p-hydroxycocaine, Ecgonine ethyl ester

Diagram labels: Uptake via smoking; Regular uptake
Notes on components:
- Crack cocaine: frecrack is the free base form of cocaine
- FMO: flavin-containing monooxygenase
- Methylecgonidine: anhydroecgonine methylester
- Ecgonidine: anhydroecgonine
- CYP3A4: part of oxidative metabolism, N-demethylation
- Ethyl ecgonidine: anhydroecgonine ethyl ester
- Cocaethylene: toxic metabolite
- Pseudo-ChE (BCHE): pseudocholinesterase
- hCE2 (CES2): human carboxylesterase-2
- hCE1 (CES1): human carboxylesterase-1
- Nor-ecgonidine: noranhydroecgonine ; chemical annotation based on structural drawing in PMID:8570014 . Using CDK-depict (based on WikiPedia entry https://en.wikipedia.org/wiki/Ecgonidine). SMILES: CN1C2CCC1C(=CC2)C(=O)OC . Corresponding Inchi (with ChemAI) : InChI=1S/C10H15NO2/c1-11-7-3-5-8(10(12)13-2)9(11)6-4-7/h5,7,9H,3-4,6H2,1-2H3 Corresponding InChIKey (from CACTUS): MPSNEAHFGOEKBI-UHFFFAOYSA-N Through Scholia, landed at stable ID (was missing name): https://www.wikidata.org/wiki/Q82115307
- CYP-450: cytochrome P450
Literature for components:
- FMO: PMID 16778732
- CYP3A4: PMID 16778732
- Pseudo-ChE (BCHE): PMID 16778732
- hCE2 (CES2): PMID 16778732
- hCE1 (CES1): PMID 16778732
References:
- Kolbrich EA et al. (2006) Major and minor metabolites of cocaine in human plasma following controlled subcutaneous cocaine administration. J Anal Toxicol. PMID 17132243
- Schneider KJ et al. (2013) Evaluation of in vitro metabolic systems for common drugs of abuse. 1. Cocaine. Xenobiotica. PMID 23675856
- Watanabe K et al. (1993) Formation of p-hydroxycocaine from cocaine by hepatic microsomes of animals and its pharmacological effects in mice. Biol Pharm Bull. PMID 8287036
- Kloss MW et al. (1983) N-demethylation of cocaine to norcocaine. Evidence for participation by cytochrome P-450 and FAD-containing monooxygenase. Mol Pharmacol. PMID 6835204
- Maurer HH et al. (2006) Toxicokinetics of drugs of abuse: current knowledge of the isoenzymes involved in the human metabolism of tetrahydrocannabinol, cocaine, heroin, morphine, and codeine. Ther Drug Monit. PMID 16778732